Transcription factor: SP6 (Sp6 transcription factor)
Species: Homo sapiens
Database: CollecTRI
Content: signed transcription factor to target gene interactions collected from curated and text-mined resources

Repressed targets (2):
- TGFB1 (transforming growth factor beta 1): ExTRI, NTNU curated; PMID 19088080
- TGFBR2 (transforming growth factor beta receptor 2): IntAct, SIGNOR; PMID 19088080

Targets with no sign in the literature, counted as activated by default (5):
- ERVK-11 (endogenous retrovirus group K member 11): ExTRI; PMID 9834856
- ROCK1 (Rho associated coiled-coil containing protein kinase 1): ExTRI; PMID 22046099
- SP6 (Sp6 transcription factor): ExTRI; PMID 1616486, 9834856
- AMTN (amelotin): ExTRI; PMID 22046099
- SPHK1 (sphingosine kinase 1): IntAct; PMID 24759103
